RN7SL178P (Homo sapiens): relations recorded in Comparative Toxicogenomics Database

RN7SL178P is affected by testosterone [PMID 33359661].